Pathway figure: Cerebral blood flow regulation and neurovascular dysfunction in Alzheimer's disease
Paper: Cerebral blood flow regulation and neurovascular dysfunction in Alzheimer's disease. Kassandra Kisler, et al. Nat Rev Neurosci. ;18(7):419-434. PMC5759779, F2
Automatic matches of the figure's words to Homo sapiens gene names (unchecked): GRM1, GRM4, GRM3, CORT, WDTC1, SLCO2A1, GRIN2C, GRM2, GRIN2D, PLCD1, NOS3, PLCD4, FGFR3, GRM6, PLCG1, PLCG2, GRIN2B, PLCB4, PLCZ1, TRPV4, GRM5, PLCB3, GRIN3B, GRIN1, GRIN2A, PLCE1, PLCD3, PLCB1, GRM7, GRIN3A, PLCB2, GRM8

Caption: Neurons. Nitric oxide (NO) is a major moderator of functional hyperemia. NO produced by neurons acts directly on VSMCs, leading to VSMC hyperpolarization and relaxation. Adenosine triphosphate (ATP) and adenosine released by neuronal activity can also act directly on VSMCs through purinergic P2XR and P2YR receptors resulting in constriction, or adenosine 2A receptors (A2R) resulting in relaxation, respectively. Neuronal-mediated large increases in extracellular [K+] activate VSMC voltage-gated calcium channels (VGCCs), resulting in VSMCs intracellular [Ca2+] increases, leading to depolarization and contraction.Astrocytes. The role of astrocytes in neurovascular coupling to arterioles is controversial. Glutamate or ATP released from neurons are postulated to act on metabotropic glutamate receptors (mGluR) or P2YR on astrocytes, respectively, to initiate 1,4,5-trisphosphate (IP3)-dependent intracellular [Ca2+] increase, which has been shown by some studies to contribute to neurovascular coupling, but disputed by others. According to some studies, intracellular [Ca2+] rise launches signaling cascades in the astrocytes and release of vasoactive ions and molecules from astrocyte endfeet to VSMCs, mainly K+ ions from large conductance calcium- activated potassium channels (BKCa), arachidonic acid (AA), through phospholipase A2 (PLA2) pathway, and AA metabolic products epoxyeicosatetraenoic acids (EETs), and prostaglandin E2 (PGE2), via cytochrome P450 (p450) and cyclooxygenase 1 (Cox1), respectively. Extracellular Ca2+ intake from transient receptor potential vanilloid channel 4 (TRPV4) provides another means of increasing intracellular [Ca2+]. Dashed lines and question marks indicate pathways for which there is limited or conflicting data in the literature.VSMCs. EETs and moderate increases in extracellular [K+] both act on VSMC potassium channels including BKCa and inward rectifier potassium channels (KIR), resulting in hyperpolarization and relaxation of the VSMCs (left). However, large increases in extracellular [K+] activate VGCCs, resulting in intracellular [Ca2+] increases leading to VSMCs depolarization and contraction (right). PGE2, which acts through prostaglandin EP4 receptors (EP4R) on VSMCs, generates cyclic adenosine monophosphate (cAMP) from intracellular ATP, also producing hyperpolarization and relaxation. PGE2 levels can be modulated by extracellular lactate levels, which can block reuptake of PGE2 by prostaglandin transporters (PGT). Lactate levels depend on the oxygen content of the tissue. Conversely, AA taken in by VSMCs can be metabolized to 20-hydroxyeicosatetraenoic acid (20-HETE), a potent VSMC depolarizer, resulting in VSMC contraction. NO released by neurons or endothelial cells can block VSMC 20-HETE production, modulating VSMC contraction and favoring relaxation through facilitation of conversion of guanosine triphosphate (GTP) to cyclic guanosine monophosphate (cGMP) via soluble guanylate cyclase (sGC). Adenosine released by neurons acts on A2R and blocks VSMC VGCC activation leading to VSMCs hyperpolarization and relaxation. In contrast, neuronal release of ATP to VSMCs P2XR and P2YR can increase intracellular [Ca2+], resulting in depolarization and contraction.Endothelium. Vasoactive compounds, including ATP, adenosine diphosphate (ADP), uridine triphosphate (UTP), acetylcholine (ACh), and bradykinin (BK), in the blood stream can bind their respective receptors (P2XR, P2YR, muscarinic M3R, and B2R) to initiate signaling pathways in endothelial cells similar to the pathways in astrocytes, with the addition of the diacyl-glycerol (DAG) AA pathway mediated by phospholipase C (PLC), generating vasoactive molecules that are released to VSMCs. Intracellular [Ca2+] increases initiated by receptor-mediated signaling of endothelium can produce endothelial AA, EETs, and prostacyclin (PGI2), which act on VSMCs similarly to PGE2, to generate VSMC hyperpolarization and relaxation. The intracellular [Ca2+] rise can also activate endothelial nitric oxide synthase (eNOS) leading to NO production, and endothelial KCa channels, releasing K+ that can act on VSMCs as well as hyperpolarizing the endothelium. Endothelial-derived hyperpolarizing factor (EDHF) can also trigger VSMC hyperpolarization. Additionally, shear stress on the endothelial vessel walls and red blood cells (RBCs) due to blood flow triggers ATP release from RBCs and signaling pathways, including activation of endothelial eNOS, and direct production of AA and its metabolites. Endothelial and endothelial-VSMCs gap junctions (GJs) facilitate retrograde endothelial signal propagation and signaling to VSMCs.
